Reactions with no subsystem in an organism that the file does not name (part 1 of 2)
Subsystem of OptFlux repository model iCyh755, a genome-scale metabolic model of an organism that the file does not name. It holds 258 reactions and 157 genes.

1. L-erythro-4-Hydroxyglutamate:2-oxoglutarate aminotransferase, EC 2.6.1.1
   2-Oxoglutarate + 4-Hydroxy-L-glutamate → L-Glutamate + 4-Hydroxy-2-oxoglutarate  (cytosol)
   Genes: Cyan8802_1225 or Cyan8802_2382

2. 10-Formyltetrahydrofolate:L-glutamate ligase (ADP-forming), EC 6.3.2.17
   L-Glutamate + ATP + 10-Formyltetrahydrofolate → H+ + ADP + Phosphate + 10-Formyl-THF-L-glutamate  (cytosol)
   Genes: Cyan8802_0586 and Cyan8802_0585 and Cyan8802_0584 and (Cyan8802_2038 or Cyan8802_3891)

3. glutamate-5-semialdehyde dehydrogenase, EC 1.2.1.41
   NADH + L-Glutamyl 5-phosphate → NAD + Phosphate + L-Glutamate5-semialdehyde  (cytosol)
   Genes: (Cyan8802_2048) or (Cyan8802_1790)

4. D1-pyrroline-5-carboxylate dehydrogenase, mitochondrial, EC 1.5.1.12
   H2O + NADP + L-Glutamate5-semialdehyde → L-Glutamate + 2 H+ + NADPH  (cytosol)
   Genes: Cyan8802_0114

5. Carbonic acid hydro-lyase, EC 4.2.1.1
   H+ + H2CO3 ⇌ H2O + CO2  (carboxysome)
   Genes: Cyan8802_4166 or Cyan8802_2952 or Cyan8802_4310

6. citrate hydro-lyase, EC 4.2.1.3
   Citrate ⇌ Isocitrate  (cytosol)
   Genes: Cyan8802_1908

7. cytosine 5-methyltransferase, EC 2.1.1.37
   S-Adenosyl-L-methionine + Cytosine ⇌ H+ + S-Adenosyl-homocysteine + 5-Methylcytosine  (cytosol)
   Genes: Cyan8802_3307 or Cyan8802_2360 or Cyan8802_0082 or Cyan8802_1018

8. precorrin-6Y C5,15-methyltransferase (decarboxylating), EC 2.1.1.132
   2 S-Adenosyl-L-methionine + Cobalt-precorrin 6B ⇌ H+ + CO2 + 2 S-Adenosyl-homocysteine + Cobalt-precorrin 8  (cytosol)
   Genes: Cyan8802_1505

9. precorrin-5 C1-methyltransferase, EC 2.1.1.-
   H2O + S-Adenosyl-L-methionine + Cobalt-precorrin 5 ⇌ 2 H+ + S-Adenosyl-homocysteine + Acetaldehyde + Cobalt-precorrin 6  (cytosol)
   Genes: Cyan8802_2427 or Cyan8802_2268 or Cyan8802_2413 or Cyan8802_2128 or Cyan8802_3610

10. S-Adenosyl-L-methionine:protein-L-isoaspartate O-methyltransferase, EC 2.1.1.77
   S-Adenosyl-L-methionine + Protein L-isoaspartate ⇌ S-Adenosyl-homocysteine + Protein L-isoaspartate methyl ester  (cytosol)
   Genes: Cyan8802_3809

11. S-Adenosyl-L-methionine:tRNA (guanine-N1-)-methyltransferase, EC 2.1.1.31
   S-Adenosyl-L-methionine + tRNA guanine ⇌ H+ + S-Adenosyl-homocysteine + tRNA containing N1-methylguanine  (cytosol)
   Genes: Cyan8802_0985

12. S-Adenosyl-L-methionine:tRNA (guanine-N7-)-methyltransferase, EC 2.1.1.33
   S-Adenosyl-L-methionine + tRNA guanine ⇌ S-Adenosyl-homocysteine + tRNA containing N7-methylguanine  (cytosol)
   Genes: Cyan8802_3875

13. Hexadecanoyl-ACP desaturase (n-C16:0ACP -> n-C16:1ACP), EC 1.14.19.2
   O2 + H+ + NADPH + hexadecanoyl-acp → 2 H2O + NADP + Hexadecenoyl-ACP  (cytosol)
   Genes: Cyan8802_0662

14. 1-hexadec-7-enoyl-sn-glycerol 3-phosphate O-acyltransferase (n-C16:1), EC 2.3.1.51
   Hexadecenoyl-ACP + 1-hexadec-9-enoyl-sn-glycerol 3-phosphate → ACP + 1,2-dihexadec-9-enoyl-sn-glycerol 3-phosphate  (cytosol)
   Genes: Cyan8802_1303

15. Hexadecenoyl-ACP reductase, EC 1.2.1.80
   NADH + H+ + Hexadecenoyl-ACP ⇌ NAD + ACP + cis11hdl  (cytosol)
   Genes: Cyan8802_0898

16. Hexadecenal Decarbonylase, EC 4.1.99.5
   O2 + 2 H+ + 2 NADPH + cis11hdl ⇌ H2O + 2 NADP + Formate + Pentadecane  (cytosol)
   Genes: Cyan8802_0468

17. Octadecanal Decarbonylase, EC 4.1.99.5
   O2 + 2 H+ + 2 NADPH + Octadecanal ⇌ H2O + 2 NADP + Formate + Heptadecane  (cytosol)
   Genes: Cyan8802_0468

18. UDP-2,3-bis(3-hydroxytetradecanoyl)glucosamine  acyl transferase
   H+ + ACP + UDP-2,3-bis(3-hydroxytetradecanoyl)glucosamine ⇌ HMA + UDP-3-O-(beta-hydroxymyristoyl)-D-glucosamine  (cytosol)
   Genes: Cyan8802_1543

19. Octadecanyl-ACP reductase, EC 1.2.1.80
   NADH + H+ + Stearoyl-[acyl-carrier protein] ⇌ NAD + ACP + Octadecanal  (cytosol)
   Genes: Cyan8802_0898

20. CDP-diacylglycerol synthetase (n-C16:1), EC 2.7.7.41
   CTP + 1,2-dihexadec-9-enoyl-sn-glycerol 3-phosphate → PPi + CDP-1,2-dihexadec-9-enoylglycerol  (cytosol)
   Genes: Cyan8802_2286

21. Phosphatidylglycerol synthase (n-C16:1), EC 2.7.8.5
   Glycerol-3-phosphate + CDP-1,2-dihexadec-9-enoylglycerol → CMP + Phosphatidylglycerophosphate dihexadec-9-enoyl  (cytosol)
   Genes: Cyan8802_3883

22. phosphatidylglycerol phosphate phosphatase (n-C16:1), EC 3.1.3.27
   H2O + Phosphatidylglycerophosphate dihexadec-9-enoyl → H+ + Phosphate + Phosphatidylglycerol dihexadec-9-enoyl  (cytosol)
   Genes: Cyan8802_0775

23. Biomass Formation Dark Phase
   30 H2O + 0.01592 NAD + 0.0005083 NADH + 30.1208 ATP + 0.001715 AMP + 1.286e-05 NADP + 0.0007349 NADPH + 0.14358 L-Alanyl-tRNA + 0.0727646 Asn-tRNA(Asn) + 0.0742772 L-Aspartyl-tRNA(Asp) + 0.01531 UDP-glucose + 0.120776 UTP + 0.074024 CTP + 0.033728 TTP + 0.003736 Acetyl-CoA + 0.008573 CoA + 0.0504848 L-Arginyl-tRNA + 0.0765566 L-Prolyl-tRNA(Pro) + 0.001041 FAD + 0.001408 Succinyl-CoA + 0.0160947 L-Cysteinyl-tRNA(Cys) + 0.0260067 L-Methionyl-tRNA + 0.001076 10-Formyltetrahydrofolate + 0.074024 GTP + 0.001076 5-10-Methylenetetrahydrofolate + 0.0695168 Gln-tRNA(Gln) + 0.0878717 L-Glutamyl-tRNA-Glu + 0.166772 Glycyl-tRNA(Gly) + 0.118381 L-Seryl-tRNA(Ser) + 0.0942921 L-Threonyl-tRNA(Thr) + 0.0238794 L-Histidyl-tRNA(His) + 0.000108673 1,2-Diacyl-3-beta-D-galactosyl-sn-glycerol (n-C14) + 2.2416e-05 Digalactosyl-diacylglycerol(n-C14) + 0.000999789 1,2-Diacyl-3-beta-D-galactosyl-sn-glycerol (n-C16) + 0.000206227 Digalactosyl-diacylglycerol(n-C16) + 0.000152142 1,2-Diacyl-3-beta-D-galactosyl-sn-glycerol (n-C16:1) + 3.13824e-05 Digalactosyl-diacylglycerol(n-C16:1) + 2.17345e-05 1,2-Diacyl-3-beta-D-galactosyl-sn-glycerol (n-C18:0) + 4.4832e-06 Digalactosyl-diacylglycerol(n-C18:0) + 8.69382e-05 1,2-Diacyl-3-beta-D-galactosyl-sn-glycerol (n-C18:1) + 1.79328e-05 Digalactosyl-diacylglycerol(n-C18:1) + 0.000108673 1,2-Diacyl-3-beta-D-galactosyl-sn-glycerol (n-C18:2) + 2.2416e-05 Digalactosyl-diacylglycerol(n-C18:2) + 0.000695505 1,2-Diacyl-3-beta-D-galactosyl-sn-glycerol (n-C18:3) + 0.000143462 Digalactosyl-diacylglycerol(n-C18:3) + 2.97684e-05 Phosphatidylglycerol (dioctadec-9-12-dienoyl, n-C18:2) + 0.000190518 Phosphatidylglycerol (dioctadec-9-12-15-trienoyl, n-C18:3) + 2.97684e-05 Phosphatidylglycerol ditetradecanoyl + 0.00027387 Phosphatidylglycerol dihexadecanoyl + 4.16758e-05 Phosphatidylglycerol dihexadec-9-enoyl + 5.95369e-06 Phosphatidylglycerol dioctadecanoyl + 2.38147e-05 Phosphatidylglycerol dioctadec-11-enoyl + 0.0746985 L-Lysyl-tRNA + 0.292671 dTDP-rhamnose + 0.000580869 Chlorophyll a + 0.000308517 (3Z)-Phycocyanobilin + 0.033728 dATP + 0.020672 dCTP + 0.020672 dGTP + 0.4114 Glycogen + 0.0354079 L-Tyrosyl-tRNA(Tyr) + 0.0488713 L-Phenylalanyl-tRNA(Phe) + 0.013654 L-Tryptophanyl-tRNA(Trp) + 0.111643 L-Isoleucyl-tRNA(Ile) + 0.164565 L-Leucyl-tRNA + 0.101207 L-Valyl-tRNA(Val) + 0.000657139 beta-Carotene + 0.000310088 Zeaxanthin + 0.000232391 (3R,2'S)-Myxol 2'-(2,4-di-O-methyl-alpha-L-fucoside) + 0.08798 Cyanophycin dimer + 1.84708e-05 Sulfoquinovosyldiacylglycerol (n-C14:0) + 0.000169931 Sulfoquinovosyldiacylglycerol (n-C16:0) + 2.58591e-05 Sulfoquinovosyldiacylglycerol (n-C16:1) + 3.69415e-06 Sulfoquinovosyldiacylglycerol (n-C18:0) + 1.47766e-05 Sulfoquinovosyldiacylglycerol (n-C18:1) + 1.84708e-05 Sulfoquinovosyldiacylglycerol (n-C18:2) + 0.000118213 Sulfoquinovosyldiacylglycerol (n-C18:3) + 0.000320229 Echinenone → 30 ADP + 30 Phosphate + 0.14358 tRNA(Ala) + 0.0727646 tRNA(Asn) + 0.0742772 tRNA(Asp) + 0.0504848 tRNA(Arg) + 0.0765566 tRNA(Pro) + 0.0160947 tRNA(Cys) + 0.0260067 tRNA(Met) + 0.0695168 tRNA(Gln) + 0.0878717 tRNA-Glu + 0.166772 tRNA(Gly) + 0.118381 tRNA(Ser) + 0.0942921 tRNA(Thr) + 0.0238794 tRNA(His) + 0.0746985 tRNA(Lys) + 0.0354079 tRNA(Tyr) + 0.0488713 tRNA(Phe) + 0.013654 tRNA(Trp) + 0.111643 tRNA(Ile) + 0.164565 tRNA(Leu) + 0.101207 tRNA(Val)  (cytosol)

24. Lysyl-tRNA synthetase, EC 6.1.1.6
   ATP + L-Lysine + tRNA(Lys) → PPi + AMP + L-Lysyl-tRNA  (cytosol)
   Genes: Cyan8802_0883

25. Biomass Formation Dark Phase
   30 H2O + 0.01592 NAD + 0.0005083 NADH + 30.1208 ATP + 0.001715 AMP + 1.286e-05 NADP + 0.0007349 NADPH + 0.273906 L-Alanyl-tRNA + 0.138812 Asn-tRNA(Asn) + 0.141698 L-Aspartyl-tRNA(Asp) + 0.01531 UDP-glucose + 0.120776 UTP + 0.074024 CTP + 0.033728 TTP + 0.003736 Acetyl-CoA + 0.008573 CoA + 0.0963094 L-Arginyl-tRNA + 0.146046 L-Prolyl-tRNA(Pro) + 0.001041 FAD + 0.001408 Succinyl-CoA + 0.0307037 L-Cysteinyl-tRNA(Cys) + 0.0496129 L-Methionyl-tRNA + 0.001076 10-Formyltetrahydrofolate + 0.074024 GTP + 0.001076 5-10-Methylenetetrahydrofolate + 0.132617 Gln-tRNA(Gln) + 0.167632 L-Glutamyl-tRNA-Glu + 0.318149 Glycyl-tRNA(Gly) + 0.225835 L-Seryl-tRNA(Ser) + 0.17988 L-Threonyl-tRNA(Thr) + 0.0455546 L-Histidyl-tRNA(His) + 0.000108673 1,2-Diacyl-3-beta-D-galactosyl-sn-glycerol (n-C14) + 2.2416e-05 Digalactosyl-diacylglycerol(n-C14) + 0.000999789 1,2-Diacyl-3-beta-D-galactosyl-sn-glycerol (n-C16) + 0.000206227 Digalactosyl-diacylglycerol(n-C16) + 0.000152142 1,2-Diacyl-3-beta-D-galactosyl-sn-glycerol (n-C16:1) + 3.13824e-05 Digalactosyl-diacylglycerol(n-C16:1) + 2.17345e-05 1,2-Diacyl-3-beta-D-galactosyl-sn-glycerol (n-C18:0) + 4.4832e-06 Digalactosyl-diacylglycerol(n-C18:0) + 8.69382e-05 1,2-Diacyl-3-beta-D-galactosyl-sn-glycerol (n-C18:1) + 1.79328e-05 Digalactosyl-diacylglycerol(n-C18:1) + 0.000108673 1,2-Diacyl-3-beta-D-galactosyl-sn-glycerol (n-C18:2) + 2.2416e-05 Digalactosyl-diacylglycerol(n-C18:2) + 0.000695505 1,2-Diacyl-3-beta-D-galactosyl-sn-glycerol (n-C18:3) + 0.000143462 Digalactosyl-diacylglycerol(n-C18:3) + 2.97684e-05 Phosphatidylglycerol (dioctadec-9-12-dienoyl, n-C18:2) + 0.000190518 Phosphatidylglycerol (dioctadec-9-12-15-trienoyl, n-C18:3) + 2.97684e-05 Phosphatidylglycerol ditetradecanoyl + 0.00027387 Phosphatidylglycerol dihexadecanoyl + 4.16758e-05 Phosphatidylglycerol dihexadec-9-enoyl + 5.95369e-06 Phosphatidylglycerol dioctadecanoyl + 2.38147e-05 Phosphatidylglycerol dioctadec-11-enoyl + 0.142502 L-Lysyl-tRNA + 0.292671 dTDP-rhamnose + 0.00119755 Chlorophyll a + 0.000911914 (3Z)-Phycocyanobilin + 0.033728 dATP + 0.020672 dCTP + 0.020672 dGTP + 0.4114 Glycogen + 0.0675473 L-Tyrosyl-tRNA(Tyr) + 0.0932313 L-Phenylalanyl-tRNA(Phe) + 0.0260477 L-Tryptophanyl-tRNA(Trp) + 0.21298 L-Isoleucyl-tRNA(Ile) + 0.31394 L-Leucyl-tRNA + 0.193071 L-Valyl-tRNA(Val) + 0.000864265 beta-Carotene + 0.000407825 Zeaxanthin + 0.000305639 (3R,2'S)-Myxol 2'-(2,4-di-O-methyl-alpha-L-fucoside) + 0.08798 Cyanophycin dimer + 1.84708e-05 Sulfoquinovosyldiacylglycerol (n-C14:0) + 0.000169931 Sulfoquinovosyldiacylglycerol (n-C16:0) + 2.58591e-05 Sulfoquinovosyldiacylglycerol (n-C16:1) + 3.69415e-06 Sulfoquinovosyldiacylglycerol (n-C18:0) + 1.47766e-05 Sulfoquinovosyldiacylglycerol (n-C18:1) + 1.84708e-05 Sulfoquinovosyldiacylglycerol (n-C18:2) + 0.000118213 Sulfoquinovosyldiacylglycerol (n-C18:3) + 0.000421163 Echinenone → 30 ADP + 30 Phosphate + 0.273906 tRNA(Ala) + 0.138812 tRNA(Asn) + 0.141698 tRNA(Asp) + 0.0963094 tRNA(Arg) + 0.146046 tRNA(Pro) + 0.0307037 tRNA(Cys) + 0.0496129 tRNA(Met) + 0.132617 tRNA(Gln) + 0.167632 tRNA-Glu + 0.318149 tRNA(Gly) + 0.225835 tRNA(Ser) + 0.17988 tRNA(Thr) + 0.0455546 tRNA(His) + 0.142502 tRNA(Lys) + 0.0675473 tRNA(Tyr) + 0.0932313 tRNA(Phe) + 0.0260477 tRNA(Trp) + 0.21298 tRNA(Ile) + 0.31394 tRNA(Leu) + 0.193071 tRNA(Val)  (cytosol)

26. Biomass Formation Light Phase
   30 H2O + 0.01592 NAD + 0.0005083 NADH + 30.1208 ATP + 0.001715 AMP + 1.286e-05 NADP + 0.0007349 NADPH + 0.14358 L-Alanyl-tRNA + 0.0727646 Asn-tRNA(Asn) + 0.0742772 L-Aspartyl-tRNA(Asp) + 0.01531 UDP-glucose + 0.120776 UTP + 0.074024 CTP + 0.033728 TTP + 0.003736 Acetyl-CoA + 0.008573 CoA + 0.0504848 L-Arginyl-tRNA + 0.0765566 L-Prolyl-tRNA(Pro) + 0.001041 FAD + 0.001408 Succinyl-CoA + 0.0160947 L-Cysteinyl-tRNA(Cys) + 0.0260067 L-Methionyl-tRNA + 0.001076 10-Formyltetrahydrofolate + 0.074024 GTP + 0.001076 5-10-Methylenetetrahydrofolate + 0.0695168 Gln-tRNA(Gln) + 0.0878717 L-Glutamyl-tRNA-Glu + 0.166772 Glycyl-tRNA(Gly) + 0.118381 L-Seryl-tRNA(Ser) + 0.0942921 L-Threonyl-tRNA(Thr) + 0.0238794 L-Histidyl-tRNA(His) + 0.000108673 1,2-Diacyl-3-beta-D-galactosyl-sn-glycerol (n-C14) + 2.2416e-05 Digalactosyl-diacylglycerol(n-C14) + 0.000999789 1,2-Diacyl-3-beta-D-galactosyl-sn-glycerol (n-C16) + 0.000206227 Digalactosyl-diacylglycerol(n-C16) + 0.000152142 1,2-Diacyl-3-beta-D-galactosyl-sn-glycerol (n-C16:1) + 3.13824e-05 Digalactosyl-diacylglycerol(n-C16:1) + 2.17345e-05 1,2-Diacyl-3-beta-D-galactosyl-sn-glycerol (n-C18:0) + 4.4832e-06 Digalactosyl-diacylglycerol(n-C18:0) + 8.69382e-05 1,2-Diacyl-3-beta-D-galactosyl-sn-glycerol (n-C18:1) + 1.79328e-05 Digalactosyl-diacylglycerol(n-C18:1) + 0.000108673 1,2-Diacyl-3-beta-D-galactosyl-sn-glycerol (n-C18:2) + 2.2416e-05 Digalactosyl-diacylglycerol(n-C18:2) + 0.000695505 1,2-Diacyl-3-beta-D-galactosyl-sn-glycerol (n-C18:3) + 0.000143462 Digalactosyl-diacylglycerol(n-C18:3) + 2.97684e-05 Phosphatidylglycerol (dioctadec-9-12-dienoyl, n-C18:2) + 0.000190518 Phosphatidylglycerol (dioctadec-9-12-15-trienoyl, n-C18:3) + 2.97684e-05 Phosphatidylglycerol ditetradecanoyl + 0.00027387 Phosphatidylglycerol dihexadecanoyl + 4.16758e-05 Phosphatidylglycerol dihexadec-9-enoyl + 5.95369e-06 Phosphatidylglycerol dioctadecanoyl + 2.38147e-05 Phosphatidylglycerol dioctadec-11-enoyl + 0.0746985 L-Lysyl-tRNA + 0.292671 dTDP-rhamnose + 0.00102855 Chlorophyll a + 0.000806234 (3Z)-Phycocyanobilin + 0.033728 dATP + 0.020672 dCTP + 0.020672 dGTP + 0.4114 Glycogen + 0.0354079 L-Tyrosyl-tRNA(Tyr) + 0.0488713 L-Phenylalanyl-tRNA(Phe) + 0.013654 L-Tryptophanyl-tRNA(Trp) + 0.111643 L-Isoleucyl-tRNA(Ile) + 0.164565 L-Leucyl-tRNA + 0.101207 L-Valyl-tRNA(Val) + 0.000722704 beta-Carotene + 0.000341026 Zeaxanthin + 0.000255578 (3R,2'S)-Myxol 2'-(2,4-di-O-methyl-alpha-L-fucoside) + 0.08798 Cyanophycin dimer + 1.84708e-05 Sulfoquinovosyldiacylglycerol (n-C14:0) + 0.000169931 Sulfoquinovosyldiacylglycerol (n-C16:0) + 2.58591e-05 Sulfoquinovosyldiacylglycerol (n-C16:1) + 3.69415e-06 Sulfoquinovosyldiacylglycerol (n-C18:0) + 1.47766e-05 Sulfoquinovosyldiacylglycerol (n-C18:1) + 1.84708e-05 Sulfoquinovosyldiacylglycerol (n-C18:2) + 0.000118213 Sulfoquinovosyldiacylglycerol (n-C18:3) + 0.000352179 Echinenone → 30 ADP + 30 Phosphate + 0.14358 tRNA(Ala) + 0.0727646 tRNA(Asn) + 0.0742772 tRNA(Asp) + 0.0504848 tRNA(Arg) + 0.0765566 tRNA(Pro) + 0.0160947 tRNA(Cys) + 0.0260067 tRNA(Met) + 0.0695168 tRNA(Gln) + 0.0878717 tRNA-Glu + 0.166772 tRNA(Gly) + 0.118381 tRNA(Ser) + 0.0942921 tRNA(Thr) + 0.0238794 tRNA(His) + 0.0746985 tRNA(Lys) + 0.0354079 tRNA(Tyr) + 0.0488713 tRNA(Phe) + 0.013654 tRNA(Trp) + 0.111643 tRNA(Ile) + 0.164565 tRNA(Leu) + 0.101207 tRNA(Val)  (cytosol)

27. Biomass Formation Light Phase
   30 H2O + 0.01592 NAD + 0.0005083 NADH + 30.1208 ATP + 0.001715 AMP + 1.286e-05 NADP + 0.0007349 NADPH + 0.273906 L-Alanyl-tRNA + 0.138812 Asn-tRNA(Asn) + 0.141698 L-Aspartyl-tRNA(Asp) + 0.01531 UDP-glucose + 0.120776 UTP + 0.074024 CTP + 0.033728 TTP + 0.003736 Acetyl-CoA + 0.008573 CoA + 0.0963094 L-Arginyl-tRNA + 0.146046 L-Prolyl-tRNA(Pro) + 0.001041 FAD + 0.001408 Succinyl-CoA + 0.0307037 L-Cysteinyl-tRNA(Cys) + 0.0496129 L-Methionyl-tRNA + 0.001076 10-Formyltetrahydrofolate + 0.074024 GTP + 0.001076 5-10-Methylenetetrahydrofolate + 0.132617 Gln-tRNA(Gln) + 0.167632 L-Glutamyl-tRNA-Glu + 0.318149 Glycyl-tRNA(Gly) + 0.225835 L-Seryl-tRNA(Ser) + 0.17988 L-Threonyl-tRNA(Thr) + 0.0455546 L-Histidyl-tRNA(His) + 0.000108673 1,2-Diacyl-3-beta-D-galactosyl-sn-glycerol (n-C14) + 2.2416e-05 Digalactosyl-diacylglycerol(n-C14) + 0.000999789 1,2-Diacyl-3-beta-D-galactosyl-sn-glycerol (n-C16) + 0.000206227 Digalactosyl-diacylglycerol(n-C16) + 0.000152142 1,2-Diacyl-3-beta-D-galactosyl-sn-glycerol (n-C16:1) + 3.13824e-05 Digalactosyl-diacylglycerol(n-C16:1) + 2.17345e-05 1,2-Diacyl-3-beta-D-galactosyl-sn-glycerol (n-C18:0) + 4.4832e-06 Digalactosyl-diacylglycerol(n-C18:0) + 8.69382e-05 1,2-Diacyl-3-beta-D-galactosyl-sn-glycerol (n-C18:1) + 1.79328e-05 Digalactosyl-diacylglycerol(n-C18:1) + 0.000108673 1,2-Diacyl-3-beta-D-galactosyl-sn-glycerol (n-C18:2) + 2.2416e-05 Digalactosyl-diacylglycerol(n-C18:2) + 0.000695505 1,2-Diacyl-3-beta-D-galactosyl-sn-glycerol (n-C18:3) + 0.000143462 Digalactosyl-diacylglycerol(n-C18:3) + 2.97684e-05 Phosphatidylglycerol (dioctadec-9-12-dienoyl, n-C18:2) + 0.000190518 Phosphatidylglycerol (dioctadec-9-12-15-trienoyl, n-C18:3) + 2.97684e-05 Phosphatidylglycerol ditetradecanoyl + 0.00027387 Phosphatidylglycerol dihexadecanoyl + 4.16758e-05 Phosphatidylglycerol dihexadec-9-enoyl + 5.95369e-06 Phosphatidylglycerol dioctadecanoyl + 2.38147e-05 Phosphatidylglycerol dioctadec-11-enoyl + 0.142502 L-Lysyl-tRNA + 0.292671 dTDP-rhamnose + 0.00196981 Chlorophyll a + 0.00144372 (3Z)-Phycocyanobilin + 0.033728 dATP + 0.020672 dCTP + 0.020672 dGTP + 0.4114 Glycogen + 0.0675473 L-Tyrosyl-tRNA(Tyr) + 0.0932313 L-Phenylalanyl-tRNA(Phe) + 0.0260477 L-Tryptophanyl-tRNA(Trp) + 0.21298 L-Isoleucyl-tRNA(Ile) + 0.31394 L-Leucyl-tRNA + 0.193071 L-Valyl-tRNA(Val) + 0.000961122 beta-Carotene + 0.00045353 Zeaxanthin + 0.000339892 (3R,2'S)-Myxol 2'-(2,4-di-O-methyl-alpha-L-fucoside) + 0.08798 Cyanophycin dimer + 1.84708e-05 Sulfoquinovosyldiacylglycerol (n-C14:0) + 0.000169931 Sulfoquinovosyldiacylglycerol (n-C16:0) + 2.58591e-05 Sulfoquinovosyldiacylglycerol (n-C16:1) + 3.69415e-06 Sulfoquinovosyldiacylglycerol (n-C18:0) + 1.47766e-05 Sulfoquinovosyldiacylglycerol (n-C18:1) + 1.84708e-05 Sulfoquinovosyldiacylglycerol (n-C18:2) + 0.000118213 Sulfoquinovosyldiacylglycerol (n-C18:3) + 0.000468362 Echinenone → 30 ADP + 30 Phosphate + 0.273906 tRNA(Ala) + 0.138812 tRNA(Asn) + 0.141698 tRNA(Asp) + 0.0963094 tRNA(Arg) + 0.146046 tRNA(Pro) + 0.0307037 tRNA(Cys) + 0.0496129 tRNA(Met) + 0.132617 tRNA(Gln) + 0.167632 tRNA-Glu + 0.318149 tRNA(Gly) + 0.225835 tRNA(Ser) + 0.17988 tRNA(Thr) + 0.0455546 tRNA(His) + 0.142502 tRNA(Lys) + 0.0675473 tRNA(Tyr) + 0.0932313 tRNA(Phe) + 0.0260477 tRNA(Trp) + 0.21298 tRNA(Ile) + 0.31394 tRNA(Leu) + 0.193071 tRNA(Val)  (cytosol)

28. Phosphatidate phosphatase (n-C16:1), EC 3.1.3.4
   H2O + 1,2-dihexadec-9-enoyl-sn-glycerol 3-phosphate → H+ + Phosphate + 1,2-Diacyl-sn-glycerol dihexadec-9-enoyl  (cytosol)
   Genes: Cyan8802_4444

29. Galactosyltransferase (n-C16:1), EC 2.4.1.6
   UDP-galactose + 1,2-Diacyl-sn-glycerol dihexadec-9-enoyl → H+ + UDP + 1,2-Diacyl-3-beta-D-galactosyl-sn-glycerol (n-C16:1)  (cytosol)
   Genes: Cyan8802_2436

30. Digalactosyldiacylglycerol synthase (n-C16:1), EC 2.4.1.241
   UDP-galactose + 1,2-Diacyl-3-beta-D-galactosyl-sn-glycerol (n-C16:1) → UDP + Digalactosyl-diacylglycerol(n-C16:1)  (cytosol)
   Genes: Cyan8802_2436

31. diacylglycerol kinase (n-C16:1), EC 2.7.1.107
   ATP + 1,2-Diacyl-sn-glycerol dihexadec-9-enoyl → ADP + 1,2-dihexadec-9-enoyl-sn-glycerol 3-phosphate  (cytosol)
   Genes: Cyan8802_2325

32. Sulfoquinovosyltransferase (n-C16:1), EC 2.4.1.-
   H2O + UDP-6-sulfoquinovose + 1,2-Diacyl-sn-glycerol dihexadec-9-enoyl → H+ + UDP + Sulfoquinovosyldiacylglycerol (n-C16:1)  (cytosol)
   Genes: Cyan8802_2502

33. glycerol-3-phosphate acyltransferase (C16:1), EC 2.3.1.15
   Hexadecenoyl-ACP + Glycerol-3-phosphate → ACP + 1-hexadec-9-enoyl-sn-glycerol 3-phosphate  (cytosol)
   Genes: Cyan8802_3272

34. Lysophospholipase L1 (2-acylglycerophosphotidate, n-C16:1) (periplasm), EC 3.1.1.5
   H2O + 1-hexadec-9-enoyl-sn-glycerol 3-phosphate ⇌ H+ + Glycerol-3-phosphate + hexadecenoate  (cytosol)
   Genes: Cyan8802_2699

35. glycerol-3-phosphate acyltransferase (C18:2), EC 2.3.1.15
   Glycerol-3-phosphate + Octadecynoyl-ACP → ACP + 1-octadec-9-12-dienoyl-sn-glycerol 3-phosphate  (cytosol)
   Genes: Cyan8802_3272

36. Linoleoyl-G3P O-acyltransferase (n-C18:2), EC 2.3.1.51
   Octadecynoyl-ACP + 1-octadec-9-12-dienoyl-sn-glycerol 3-phosphate → ACP + 1,2-dioctadec-9-12-dienoyl-sn-glycerol 3-phosphate  (cytosol)
   Genes: Cyan8802_1303

37. CDP-diacylglycerol synthetase (n-C18:2), EC 2.7.7.41
   CTP + 1,2-dioctadec-9-12-dienoyl-sn-glycerol 3-phosphate → PPi + CDP-1,2-dioctadec-9-12-dienoylglycerol  (cytosol)
   Genes: Cyan8802_2286

38. Phosphatidylglycerol synthase (n-C16:0), EC 2.7.8.5
   Glycerol-3-phosphate + CDP-1,2-dioctadec-9-12-dienoylglycerol → Phosphatidylglycerophosphate (dioctadec-9-12-dienoyl, n-C18:2) + CMP  (cytosol)
   Genes: Cyan8802_3883

39. phosphatidylglycerol phosphate phosphatase (n-C18:2), EC 3.1.3.27
   H2O + Phosphatidylglycerophosphate (dioctadec-9-12-dienoyl, n-C18:2) → H+ + Phosphate + Phosphatidylglycerol (dioctadec-9-12-dienoyl, n-C18:2)  (cytosol)
   Genes: Cyan8802_0775

40. Phosphatidate phosphatase (n-C18:2), EC 3.1.3.4
   H2O + 1,2-dioctadec-9-12-dienoyl-sn-glycerol 3-phosphate → H+ + Phosphate + cp_DLiGl  (cytosol)
   Genes: Cyan8802_4444

41. diacylglycerol kinase (n-C18:2), EC 2.7.1.107
   ATP + cp_DLiGl → ADP + 1,2-dioctadec-9-12-dienoyl-sn-glycerol 3-phosphate  (cytosol)
   Genes: Cyan8802_2325

42. Galactosyltransferase (n-C18:2), EC 2.4.1.6
   UDP-galactose + cp_DLiGl → H+ + UDP + 1,2-Diacyl-3-beta-D-galactosyl-sn-glycerol (n-C18:2)  (cytosol)
   Genes: Cyan8802_2436

43. Digalactosyldiacylglycerol synthase (n-C18:2), EC 2.4.1.241
   UDP-galactose + 1,2-Diacyl-3-beta-D-galactosyl-sn-glycerol (n-C18:2) → UDP + Digalactosyl-diacylglycerol(n-C18:2)  (cytosol)
   Genes: Cyan8802_2436

44. Sulfoquinovosyltransferase (n-C18:2), EC 2.4.1.-
   H2O + UDP-6-sulfoquinovose + cp_DLiGl → H+ + UDP + Sulfoquinovosyldiacylglycerol (n-C18:2)  (cytosol)
   Genes: Cyan8802_2502

45. glycerol-3-phosphate acyltransferase (C18:3), EC 2.3.1.15
   Glycerol-3-phosphate + alpha-Linolenoyl-ACP → ACP + 1-octadec-9-12-15-trienoyl-sn-glycerol 3-phosphate  (cytosol)
   Genes: Cyan8802_3272

46. Linolenoyl-G3P O-acyltransferase (n-C18:3), EC 2.3.1.51
   alpha-Linolenoyl-ACP + 1-octadec-9-12-15-trienoyl-sn-glycerol 3-phosphate → ACP + 1,2-dioctadec-9-12-15-trienoyl-sn-glycerol 3-phosphate  (cytosol)
   Genes: Cyan8802_1303

47. CDP-diacylglycerol synthetase (n-C18:3), EC 2.7.7.41
   CTP + 1,2-dioctadec-9-12-15-trienoyl-sn-glycerol 3-phosphate → PPi + CDP-1,2-dioctadec-9-12-15-trienoylglycerol  (cytosol)
   Genes: Cyan8802_2286

48. Phosphatidylglycerol synthase (n-C16:0), EC 2.7.8.5
   Glycerol-3-phosphate + CDP-1,2-dioctadec-9-12-15-trienoylglycerol → Phosphatidylglycerophosphate (dioctadec-9-12-15-trienoyl, n-C18:3) + CMP  (cytosol)
   Genes: Cyan8802_3883

49. phosphatidylglycerol phosphate phosphatase (n-C18:3), EC 3.1.3.27
   H2O + Phosphatidylglycerophosphate (dioctadec-9-12-15-trienoyl, n-C18:3) → H+ + Phosphate + Phosphatidylglycerol (dioctadec-9-12-15-trienoyl, n-C18:3)  (cytosol)
   Genes: Cyan8802_0775

50. Phosphatidate phosphatase (n-C18:3), EC 3.1.3.4
   H2O + 1,2-dioctadec-9-12-15-trienoyl-sn-glycerol 3-phosphate → H+ + Phosphate + cp_DaLGl  (cytosol)
   Genes: Cyan8802_4444

51. diacylglycerol kinase (n-C18:3), EC 2.7.1.107
   ATP + cp_DaLGl → ADP + 1,2-dioctadec-9-12-15-trienoyl-sn-glycerol 3-phosphate  (cytosol)
   Genes: Cyan8802_2325

52. Galactosyltransferase (n-C18:3), EC 2.4.1.6
   UDP-galactose + cp_DaLGl → H+ + UDP + 1,2-Diacyl-3-beta-D-galactosyl-sn-glycerol (n-C18:3)  (cytosol)
   Genes: Cyan8802_2436

53. Digalactosyldiacylglycerol synthase (n-C18:3), EC 2.4.1.241
   UDP-galactose + 1,2-Diacyl-3-beta-D-galactosyl-sn-glycerol (n-C18:3) → UDP + Digalactosyl-diacylglycerol(n-C18:3)  (cytosol)
   Genes: Cyan8802_2436

54. Sulfoquinovosyltransferase (n-C18:3), EC 2.4.1.-
   H2O + UDP-6-sulfoquinovose + cp_DaLGl → H+ + UDP + Sulfoquinovosyldiacylglycerol (n-C18:3)  (cytosol)
   Genes: Cyan8802_2502

55. glycerol-3-phosphate acyltransferase (C14:0), EC 2.3.1.15
   Myristoyl-ACP + Glycerol-3-phosphate → ACP + 1-tetradecanoyl-sn-glycerol 3-phosphate  (cytosol)
   Genes: Cyan8802_3272

56. 1-tetradecanoyl-sn-glycerol 3-phosphate O-acyltransferase (n-C14:0), EC 2.3.1.51
   Myristoyl-ACP + 1-tetradecanoyl-sn-glycerol 3-phosphate → ACP + 1,2-ditetradecanoyl-sn-glycerol 3-phosphate  (cytosol)
   Genes: Cyan8802_1303

57. CDP-diacylglycerol synthetase (n-C14:0), EC 2.7.7.41
   CTP + 1,2-ditetradecanoyl-sn-glycerol 3-phosphate ⇌ PPi + CDP-1,2-ditetradecanoylglycerol  (cytosol)
   Genes: Cyan8802_2286

58. Phosphatidylglycerol synthase (n-C14:0), EC 2.7.8.5
   Glycerol-3-phosphate + CDP-1,2-ditetradecanoylglycerol ⇌ CMP + Phosphatidylglycerophosphate ditetradecanoyl  (cytosol)
   Genes: Cyan8802_3883

59. phosphatidylglycerol phosphate phosphatase (n-C14:0), EC 3.1.3.27
   H2O + Phosphatidylglycerophosphate ditetradecanoyl → H+ + Phosphate + Phosphatidylglycerol ditetradecanoyl  (cytosol)
   Genes: Cyan8802_0775

60. Phosphatidate phosphatase (n-C14:0), EC 3.1.3.4
   H2O + 1,2-ditetradecanoyl-sn-glycerol 3-phosphate → H+ + Phosphate + 1,2-Diacyl-sn-glycerol ditetradecanoyl  (cytosol)
   Genes: Cyan8802_4444

61. Galactosyltransferase (n-C14:0), EC 2.4.1.6
   UDP-galactose + 1,2-Diacyl-sn-glycerol ditetradecanoyl → H+ + UDP + 1,2-Diacyl-3-beta-D-galactosyl-sn-glycerol (n-C14)  (cytosol)
   Genes: Cyan8802_2436

62. Digalactosyldiacylglycerol synthase (n-C14:0), EC 2.4.1.241
   UDP-galactose + 1,2-Diacyl-3-beta-D-galactosyl-sn-glycerol (n-C14) → UDP + Digalactosyl-diacylglycerol(n-C14)  (cytosol)
   Genes: Cyan8802_2436

63. diacylglycerol kinase (n-C14:0), EC 2.7.1.107
   ATP + 1,2-Diacyl-sn-glycerol ditetradecanoyl → ADP + 1,2-ditetradecanoyl-sn-glycerol 3-phosphate  (cytosol)
   Genes: Cyan8802_2325

64. Sulfoquinovosyltransferase (n-C14:0), EC 2.4.1.-
   H2O + UDP-6-sulfoquinovose + 1,2-Diacyl-sn-glycerol ditetradecanoyl → H+ + UDP + Sulfoquinovosyldiacylglycerol (n-C14:0)  (cytosol)
   Genes: Cyan8802_2502

65. myristoyl-1-acylglycerol-3-phosphate O-acyltransferase, EC 2.3.1.51
   1-tetradecanoyl-sn-glycerol 3-phosphate + Myristoyl-CoA → CoA + 1,2-ditetradecanoyl-sn-glycerol 3-phosphate  (cytosol)
   Genes: Cyan8802_1303

66. Lysophospholipase L1 (2-acylglycerophosphotidate, n-C14:0) (periplasm), EC 3.1.1.5
   H2O + 1-tetradecanoyl-sn-glycerol 3-phosphate ⇌ H+ + Glycerol-3-phosphate + Myristic acid  (cytosol)
   Genes: Cyan8802_2699

67. glycerol-3-phosphate acyltransferase (C16:0), EC 2.3.1.15
   hexadecanoyl-acp + Glycerol-3-phosphate → ACP + 1-hexadecanoyl-sn-glycerol 3-phosphate  (cytosol)
   Genes: Cyan8802_3272

68. 1-hexadecanoyl-sn-glycerol 3-phosphate O-acyltransferase (n-C16:0), EC 2.3.1.51
   hexadecanoyl-acp + 1-hexadecanoyl-sn-glycerol 3-phosphate → ACP + 1,2-dihexadecanoyl-sn-glycerol 3-phosphate  (cytosol)
   Genes: Cyan8802_1303

69. CDP-diacylglycerol synthetase (n-C16:0), EC 2.7.7.41
   CTP + 1,2-dihexadecanoyl-sn-glycerol 3-phosphate → PPi + CDP-1,2-dihexadecanoylglycerol  (cytosol)
   Genes: Cyan8802_2286

70. Phosphatidylglycerol synthase (n-C16:0), EC 2.7.8.5
   Glycerol-3-phosphate + CDP-1,2-dihexadecanoylglycerol → CMP + Phosphatidylglycerophosphate dihexadecanoyl  (cytosol)
   Genes: Cyan8802_3883

71. phosphatidylglycerol phosphate phosphatase (n-C16:0), EC 3.1.3.27
   H2O + Phosphatidylglycerophosphate dihexadecanoyl → H+ + Phosphate + Phosphatidylglycerol dihexadecanoyl  (cytosol)
   Genes: Cyan8802_0775

72. Phosphatidate phosphatase (n-C16:0), EC 3.1.3.4
   H2O + 1,2-dihexadecanoyl-sn-glycerol 3-phosphate → H+ + Phosphate + 1,2-Diacyl-sn-glycerol dihexadecanoyl  (cytosol)
   Genes: Cyan8802_4444

73. Galactosyltransferase (n-C16:0), EC 2.4.1.6
   UDP-galactose + 1,2-Diacyl-sn-glycerol dihexadecanoyl → H+ + UDP + 1,2-Diacyl-3-beta-D-galactosyl-sn-glycerol (n-C16)  (cytosol)
   Genes: Cyan8802_2436

74. Digalactosyldiacylglycerol synthase (n-C16:0), EC 2.4.1.241
   UDP-galactose + 1,2-Diacyl-3-beta-D-galactosyl-sn-glycerol (n-C16) → UDP + Digalactosyl-diacylglycerol(n-C16)  (cytosol)
   Genes: Cyan8802_2436

75. diacylglycerol kinase (n-C16:0), EC 2.7.1.107
   ATP + 1,2-Diacyl-sn-glycerol dihexadecanoyl → ADP + 1,2-dihexadecanoyl-sn-glycerol 3-phosphate  (cytosol)
   Genes: Cyan8802_2325

76. Sulfoquinovosyltransferase (n-C16:0), EC 2.4.1.-
   H2O + UDP-6-sulfoquinovose + 1,2-Diacyl-sn-glycerol dihexadecanoyl → H+ + UDP + Sulfoquinovosyldiacylglycerol (n-C16:0)  (cytosol)
   Genes: Cyan8802_2502

77. Lysophospholipase L1 (2-acylglycerophosphotidate, n-C16:0) (periplasm), EC 3.1.1.5
   H2O + 1-hexadecanoyl-sn-glycerol 3-phosphate ⇌ H+ + Glycerol-3-phosphate + Palmitate  (cytosol)
   Genes: Cyan8802_2699

78. glycerol-3-phosphate acyltransferase (C18:0), EC 2.3.1.15
   Stearoyl-[acyl-carrier protein] + Glycerol-3-phosphate → ACP + 1-octadecanoyl-sn-glycerol 3-phosphate  (cytosol)
   Genes: Cyan8802_3272

79. 1-octadecanoyl-sn-glycerol 3-phosphate O-acyltransferase (n-C18:0), EC 2.3.1.51
   Stearoyl-[acyl-carrier protein] + 1-octadecanoyl-sn-glycerol 3-phosphate → ACP + 1,2-dioctadecanoyl-sn-glycerol 3-phosphate  (cytosol)
   Genes: Cyan8802_1303

80. CDP-diacylglycerol synthetase (n-C18:0), EC 2.7.7.41
   CTP + 1,2-dioctadecanoyl-sn-glycerol 3-phosphate → PPi + CDP-1,2-dioctadecanoylglycerol  (cytosol)
   Genes: Cyan8802_2286

81. Phosphatidylglycerol synthase (n-C18:0), EC 2.7.8.5
   Glycerol-3-phosphate + CDP-1,2-dioctadecanoylglycerol → CMP + Phosphatidylglycerophosphate dioctadecanoyl  (cytosol)
   Genes: Cyan8802_3883

82. phosphatidylglycerol phosphate phosphatase (n-C18:0), EC 3.1.3.27
   H2O + Phosphatidylglycerophosphate dioctadecanoyl → H+ + Phosphate + Phosphatidylglycerol dioctadecanoyl  (cytosol)
   Genes: Cyan8802_0775

83. Phosphatidate phosphatase (n-C18:0), EC 3.1.3.4
   H2O + 1,2-dioctadecanoyl-sn-glycerol 3-phosphate → H+ + Phosphate + 1,2-Diacyl-sn-glycerol dioctadecanoyl  (cytosol)
   Genes: Cyan8802_4444

84. Galactosyltransferase (n-C18:0), EC 2.4.1.6
   UDP-galactose + 1,2-Diacyl-sn-glycerol dioctadecanoyl → H+ + UDP + 1,2-Diacyl-3-beta-D-galactosyl-sn-glycerol (n-C18:0)  (cytosol)
   Genes: Cyan8802_2436

85. Digalactosyldiacylglycerol synthase (n-C18:0), EC 2.4.1.241
   UDP-galactose + 1,2-Diacyl-3-beta-D-galactosyl-sn-glycerol (n-C18:0) → UDP + Digalactosyl-diacylglycerol(n-C18:0)  (cytosol)
   Genes: Cyan8802_2436

86. diacylglycerol kinase (n-C18:0), EC 2.7.1.107
   ATP + 1,2-Diacyl-sn-glycerol dioctadecanoyl → ADP + 1,2-dioctadecanoyl-sn-glycerol 3-phosphate  (cytosol)
   Genes: Cyan8802_2325

87. Sulfoquinovosyltransferase (n-C18:0), EC 2.4.1.-
   H2O + UDP-6-sulfoquinovose + 1,2-Diacyl-sn-glycerol dioctadecanoyl → H+ + UDP + Sulfoquinovosyldiacylglycerol (n-C18:0)  (cytosol)
   Genes: Cyan8802_2502

88. Lysophospholipase L1 (2-acylglycerophosphotidate, n-C18:0) (periplasm), EC 3.1.1.5
   H2O + 1-octadecanoyl-sn-glycerol 3-phosphate ⇌ H+ + Glycerol-3-phosphate + ocdca  (cytosol)
   Genes: Cyan8802_2699

89. glycerol-3-phosphate acyltransferase (C18:1), EC 2.3.1.15
   Octadecenoyl-ACP + Glycerol-3-phosphate → ACP + 1-octadec-11-enoyl-sn-glycerol 3-phosphate  (cytosol)
   Genes: Cyan8802_3272

90. 1-octadec-7-enoyl-sn-glycerol 3-phosphate O-acyltransferase (n-C18:1), EC 2.3.1.51
   Octadecenoyl-ACP + 1-octadec-11-enoyl-sn-glycerol 3-phosphate → ACP + 1,2-dioctadec-11-enoyl-sn-glycerol 3-phosphate  (cytosol)
   Genes: Cyan8802_1303

91. CDP-diacylglycerol synthetase (n-C18:1), EC 2.7.7.41
   CTP + 1,2-dioctadec-11-enoyl-sn-glycerol 3-phosphate → PPi + CDP-1,2-dioctadec-11-enoylglycerol  (cytosol)
   Genes: Cyan8802_2286

92. Phosphatidylglycerol synthase (n-C18:1), EC 2.7.8.5
   Glycerol-3-phosphate + CDP-1,2-dioctadec-11-enoylglycerol → CMP + Phosphatidylglycerophosphate dioctadec-11-enoyl  (cytosol)
   Genes: Cyan8802_3883

93. phosphatidylglycerol phosphate phosphatase (n-C18:1), EC 3.1.3.27
   H2O + Phosphatidylglycerophosphate dioctadec-11-enoyl → H+ + Phosphate + Phosphatidylglycerol dioctadec-11-enoyl  (cytosol)
   Genes: Cyan8802_0775

94. Phosphatidate phosphatase (n-C18:1), EC 3.1.3.4
   H2O + 1,2-dioctadec-11-enoyl-sn-glycerol 3-phosphate → H+ + Phosphate + 1,2-Diacyl-sn-glycerol dioctadec-11-enoyl  (cytosol)
   Genes: Cyan8802_4444

95. Galactosyltransferase (n-C18:1), EC 2.4.1.6
   UDP-galactose + 1,2-Diacyl-sn-glycerol dioctadec-11-enoyl → H+ + UDP + 1,2-Diacyl-3-beta-D-galactosyl-sn-glycerol (n-C18:1)  (cytosol)
   Genes: Cyan8802_2436

96. Digalactosyldiacylglycerol synthase (n-C18:1), EC 2.4.1.241
   UDP-galactose + 1,2-Diacyl-3-beta-D-galactosyl-sn-glycerol (n-C18:1) → UDP + Digalactosyl-diacylglycerol(n-C18:1)  (cytosol)
   Genes: Cyan8802_2436

97. diacylglycerol kinase (n-C18:1), EC 2.7.1.107
   ATP + 1,2-Diacyl-sn-glycerol dioctadec-11-enoyl → ADP + 1,2-dioctadec-11-enoyl-sn-glycerol 3-phosphate  (cytosol)
   Genes: Cyan8802_2325

98. Sulfoquinovosyltransferase (n-C18:1), EC 2.4.1.-
   H2O + UDP-6-sulfoquinovose + 1,2-Diacyl-sn-glycerol dioctadec-11-enoyl → H+ + UDP + Sulfoquinovosyldiacylglycerol (n-C18:1)  (cytosol)
   Genes: Cyan8802_2502

99. Lysophospholipase L1 (2-acylglycerophosphotidate, n-C18:1) (periplasm), EC 3.1.1.5
   H2O + 1-octadec-11-enoyl-sn-glycerol 3-phosphate ⇌ H+ + Glycerol-3-phosphate + octadecenoate  (cytosol)
   Genes: Cyan8802_2699

100. myristoyl-glycerol-3-phosphate O-acyltransferase, EC 2.3.1.15
   Glycerol-3-phosphate + Myristoyl-CoA → CoA + 1-tetradecanoyl-sn-glycerol 3-phosphate  (cytosol)
   Genes: Cyan8802_1834 and Cyan8802_3272

101. Lysophospholipase L1 (2-acylglycerophosphotidate, n-C12:0) (periplasm), EC 3.1.1.5
   H2O + 1-dodecanoyl-sn-glycerol 3-phosphate ⇌ H+ + Glycerol-3-phosphate + ddca  (cytosol)
   Genes: Cyan8802_2699

102. Lysophospholipase L2 (2-acylglycerophosphotidate, n-C12:0), EC 3.1.1.5
   H2O + 2-dodecanoyl-sn-glycerol 3-phosphate ⇌ H+ + Glycerol-3-phosphate + ddca  (cytosol)
   Genes: Cyan8802_2699